EC 2.3.1.225: protein S-acyltransferase (BRENDA) (part 2 of 3)
Reaction: palmitoyl-CoA + [protein]-L-cysteine = [protein]-S-palmitoyl-L-cysteine + CoA

Activators (+):
- acyl-CoA binding protein (i.e. ACBP strongly suppress non-enzymatic thioacylation of cysteinyl containing peptides by long-chain acyl-CoAs, usage of purified rat and recombinant bovine liver ACBP. ACBP only modestly inhibits enzymatic thioacylation of a myristoylated peptide or G-protein K-subunits under conditions where non-enzymatic thioacylation is reduced to background); Bos taurus, Chlorocebus aethiops [Dunphy 2000]
- ATP (both intermediate formation and acyl transfer to Yck2p by Akr1p are stimulated by ATP); Saccharomyces cerevisiae [Linder 2003]
- Erf4 (required by Erf2 for activity, Erf2 and Erf4 copurify as a complex and interact in a yeast two-hybrid assay); Saccharomyces cerevisiae [Mitchell 2006]

Inhibitors (-):
- acyl-CoAs of 14 carbons and longer inhibit palmitoyl-CoA labeling of both substrate and enzyme; Homo sapiens [Jennings 2012]
- depletion of cellular cholesterol with the drug methyl-beta-cyclodextrin results in inhibition of palmitoyltransferase activity and a redistribution of the remaining activity to membranes of higher density, the process is reversible by cholesterol addition; Bos taurus [Dunphy 2001]
- 2-bromo-palmitate (protein palmitoylation inhibitor in vivo); Saccharomyces cerevisiae [Veit 2003]
- 2-Bromopalmitate; Drosophila melanogaster, Homo sapiens, Saccharomyces cerevisiae, Arabidopsis thaliana [Mitchell 2006, Hemsley 2005]
- 2-Bromopalmitate (specific inhibitor for protein palmitoylation. Treatment compromises root hair elongation and polarity; specific inhibitor for protein palmitoylation. Treatment compromises root hair elongation and polarity); Arabidopsis thaliana [Zhang 2015]
- acyl-CoA binding protein (i.e. ACBP strongly suppress non-enzymatic thioacylation of cysteinyl containing peptides by long-chain acyl-CoAs, usage of purified rat and recombinant bovine liver ACBP. ACBP only modestly inhibits enzymatic thioacylation of a myristoylated peptide or G-protein K-subunits under conditions where non-enzymatic thioacylation is reduced to background); Bos taurus, Chlorocebus aethiops [Dunphy 2000]
- myristoyl-CoA; Bos taurus [Veit 1998]
- stearoyl-CoA; Bos taurus [Veit 1998]

KM:
- Michaelis-Menten kinetics; Homo sapiens, Mus musculus [Jennings 2012]
- kinetics and substrate specificity of PAT, overview; Bos taurus [Veit 1998]
- 0.00084 mM for [N-myristoylated Gly-Cys-Gly tripeptide]-L-cysteine (pH 7.4, 25°C, recombinant DHHC3); Homo sapiens [Jennings 2012]
- 0.0013 mM for [N-myristoylated Gly-Cys-Gly tripeptide]-L-cysteine (pH 7.4, 25°C, recombinant DHHC3); Mus musculus [Jennings 2012]
- 0.0052 mM for palmitoyl-CoA (pH 7.4, 25°C, recombinant DHHC3); Homo sapiens [Jennings 2012]
- 0.0059 mM for palmitoyl-CoA (pH 7.4, 25°C, recombinant DHHC3); Mus musculus [Jennings 2012]

Function:
- DHHC9 is a subunit of a human Ras PAT, but has no S-palmitoylation activity on its own, expression of human DHHC9 in yeast fails to complement an erf2DELTA strain; Homo sapiens [Mitchell 2006]
- Erf2, Pfa3, and Akr1 share a common sequence referred to as aDHHC(aspartate-histidinehistidine-cysteine) domain. The DHHC domain of Erf2 is located between transmembrane 2 (TM2) and TM3. The DHHC motif is essential for catalytic activity in vitro and the function of these proteins in vivo; Saccharomyces cerevisiae [Mitchell 2006]
- TIP1 encodes an ankyrin repeat protein with a DHHC Cys-rich domain; Arabidopsis thaliana [Hemsley 2005]
- bioinformatic identification of functionally and structurally relevant residues and motifs in protein S-acyltransferases; Giardia intestinalis [Quiroga 2019]
- expression of AtPATs can retarget Vac8p-GFP in yeast Vac8p mutant cells, overview. Vac8p-GFP is targeted to the vacuolar membrane in wild-type cells; Arabidopsis thaliana [Batistic 2012]
- one enzyme family is lysosomal and is involved in protein degradation. The second is cytosolic and removes palmitoyl moieties preferentially from proteins associated with membranes. PAT activity requires detergent, e.g. Triton X-100, for solubilization; Drosophila melanogaster, Homo sapiens, Rattus norvegicus, Saccharomyces cerevisiae [Linder 2003]
- overexpression of DHHC2 causes increased S-acylation of LckN10-GFP. In resting Jurkat T cells, endogenous DHHC2 and Lck, a non-receptor tyrosine kinase of the Src family, are in close proximity to each other at the cell periphery, but completely non-overlapping, DHHC2 is a PAT for Lck in vivo; Homo sapiens [Zeidman 2011]
- overexpression of DHHC4 does not cause increased S-acylation of LckN10-GFP; Homo sapiens [Zeidman 2011]
- role of G-protein betagamma subunits in substrate affinity for PAT may be to provide a mechanism for substrate presentation to PAT.; Bos taurus [Dunphy 1996]
- evolution (TIP1 is a plant member of an evolutionarily conserved group of proteins that contains six ankyrin repeats and a DHHC-CRD and that are predicted to be integral membrane proteins); Arabidopsis thaliana [Hemsley 2005]
- evolution (homology and phylogeny of DHHC proteins, overview); Homo sapiens [Mitchell 2006]
- evolution (the PAT enzymes of Arabidopsis thaliana belong to the DHHC-CRD-containing PAT family, PAT enzymes share a common structure mainly composed of four predicted transmembrane domains and a stretch of Asp-His-His-Cys, DHHC, within a Cys-rich domain); Arabidopsis thaliana [Batistic 2012]
- evolution (the enzyme is an Asp-His-His-Cys motif (DHHC) palmitoyl transferase family member); Homo sapiens [Fernandez-Hernando 2006]
- evolution (the enzymes belong to the DHHC family, homology and phylogeny of DHHC proteins, overview); Saccharomyces cerevisiae [Mitchell 2006]
- malfunction (PAT10 loss of function results in pleiotropic growth defects, including smaller leaves, dwarfism, and sterility. pat10 mutants are hypersensitive to salt stresses); Arabidopsis thaliana [Zhou 2013]
- malfunction (apex-associated re-positioning of nucleus during root hair elongation was impaired by PAT4 loss-of-function); Arabidopsis thaliana [Wan 2017]
- malfunction (apt1 null cells exhibit almost no acylprotein thioesterase activity toward palmitoyl-Gialpha1); Saccharomyces cerevisiae [Linder 2003]
- malfunction (depletion of cellular cholesterol with the drug methyl-beta-cyclodextrin results in inhibition of palmitoyltransferase activity and a redistribution of the remaining activity to membranes of higher density, the process is reversible by cholesterol addition); Bos taurus [Dunphy 2001]
- malfunction (expression of DHHC15 mutant C159S reduced PSD-95 synaptic clustering as well as the clustering of cell-surface AMPA receptor GluR2 subunits, which is dependent upon PSD-95 palmitoylation); Homo sapiens [Mitchell 2006]
- malfunction (human HIP14 complements the temperature-sensitive growth phenotype rescuing the defect in receptor endocytosis that results from deleting AKR1. Expression of human DHHC9 in yeast fails to complement an erf2DELTA strain. Deletion of the SWF1 gene abolishes the palmitoylation of Snc1, Syn8, and Tlg1 in vivo. Vac8 palmitoylation is significantly reduced but not absent in cells lacking Pfa3. Deletion of the ERF2 gene results in a decrease in Ras2 palmitoylation and a reduced presence on the plasma membrane. The erf2 erf4 double mutant is no more severe than either of the single mutants, and overexpression of ERF2 suppresses some but not all alleles of erf4); Saccharomyces cerevisiae [Mitchell 2006]
- malfunction (palmitoylation of wild-type eNOS by DHHC-21 is diminished by mutation of the two sites of eNOS palmitoylation, cysteines 15 and 26, palmitoylation deficient mutants of eNOS, i.e. G2A, C15/26S, and L2S, release less nitric oxide. Inhibition of DHHC-21 palmitoyl transferase, but not DHHC-3, in human endothelial cells reduces eNOS palmitoylation, eNOS targeting, and stimulated NO production); Homo sapiens [Fernandez-Hernando 2006]
- malfunction (the TIP GROWTH DEFECTIVE1 mutation affects cell growth throughout the plant and has a particularly strong effect on root hair growth. Inhibition of acylation in wild-type Arabidopsis thaliana roots by 2-bromopalmitate reproduces the Tip1- mutant phenotype); Arabidopsis thaliana [Hemsley 2005]
- metabolism (both male and female gametogenesis require a fully functional protein S-acyl transferase 21. It is possible that AtPAT21 palmitoylates one or more such proteins that are involved in the repair of SPO11-mediated double-stranded breaks during meiosis); Arabidopsis thaliana [Li 2019b]
- metabolism (the enzyme is involved in lipid catabolism during early seedling growth. It affects lipid breakdown through the beta-oxidation process); Arabidopsis thaliana [Li 2019a]
- physiological function (CIL56 is a synthetic oxime that can trigger a form of nonapoptotic cell death that is distinct from apoptosis, necroptosis, ferroptosis, and classic necrosis. This unconventional form of cell death is promoted by a plasma membrane protein acyltransferase complex comprising ZDHHC5 and GOLGA7); Homo sapiens [Ko 2019]
- physiological function (S-acylation is a reversible hydrophobic protein modification that offers swift, flexible control of protein hydrophobicity and affects protein association with membranes, signal transduction, and vesicle trafficking within cells. S-acylation is essential for normal plant cell growth. TIP1 binds the acyl group palmitate and it can rescue the morphological, temperature sensitivity, and yeast casein kinase2 localization defects of the yeast S-acyl transferase mutant akr1DELTA); Arabidopsis thaliana [Hemsley 2005]
- physiological function (disruption of PAT14 gene by T-DNA insertion results in an accelerated senescence phenotype. This coincides with increased transcript levels of some senescence-specific and pathogen-resistant marker genes. Early senescence of PAT14 mutants does not involve the signaling molecules jasmonic acid and abscisic acid, or autophagy, but associates with salicylic acid homeostasis and signaling); Arabidopsis thaliana [Li 2016]
- physiological function (functional loss of isoofrm PAT14 results in precocious leaf senescence and senescence is dependent on salicylic acid. Overexpressing PAT14 suppresses the expression of salicylic acid responsive genes. Introducing the salicylic acid deficient mutants, npr1-5 and NahG, but not other hormonal mutants, completely suppresses the precocious leaf senescence of PAT14 loss-of-function mutants); Arabidopsis thaliana [Zhao 2016]
- physiological function (isoform DHHC5 palmitoylates cardiac phosphoprotein phospholemman at two juxtamembrane cysteines, C40 and C42. Phospholemman interaction with and palmitoylation by DHHC5 is independent of the DHHC5 PSD-95/Discslarge/ZO-1 homology binding motif, but requires an about 120 amino acid region of the DHHC5 intracellular C-tail immediately after the fourth transmembrane domain. Phospholemman mutant C42A but not phospholemman mutant C40A inhibits the cardiac Na pump); Mus musculus [Howie 2014]
- physiological function (isoform PAT10 expression partially complements the yeast akr1 PAT mutant. Loss-of function mutants have a pleiotropic phenotype involving cell expansion and division, vascular patterning, and fertility that is rescued by wild-type AtPAT10 but not by catalytically inactive mutant C192A); Arabidopsis thaliana [Qi 2013]
- physiological function (isoform PAT10 plays a secondary role in root hair growth. Treatment with palmitoylation-specific inhibitor 2-bromopalmitate compromises root hair elongation and polarity and impairs the dynamic polymerization of actin microfilaments, the asymmetric plasma membrane localization of phosphatidylinositol (4,5)-bisphosphate, the dynamic distribution of RabA4b-positive post-Golgi secretion, and endocytic trafficking in root hairs); Arabidopsis thaliana [Zhang 2015]
- physiological function (mice homozygous for DHHC5, are born at half the expected rate, and survivors show a marked deficit in contextual fear conditioning, an indicator of defective hippocampal-dependent learning. DHHC5 is highly enriched in a post-synaptic density preparation and co-immunoprecipitates with post-synaptic density protein PSD-95, an interaction that is mediated through binding of the carboxyl terminus of DHHC5 and the PDZ3 domain of PSD-95); Mus musculus [Li 2010]
- physiological function (palmitoyltransferase facilitates the enrichment of fatty acylated signaling molecules in plasma membrane subdomains. Fatty acylation, involving the enzyme, is one mechanism for targeting proteins to lipid rafts, low density, sphingomyelin- and cholesterol-enriched membranes. When reconstituted into cell membranes, the population of purified recombinant Gi that is palmitoylated is highly enriched in the low density membrane fractions, whereas the bulk unmodified Gi-protein is largely excluded, the effect requires palmitoyltransferase activity and is abolished if the palmitoylated cysteine was mutated.); Bos taurus [Dunphy 2001]
- physiological function (protein lipid modification of cysteine residues, referred to as S-palmitoylation or S-acylation, is an important secondary and reversible modification that regulates membrane association, trafficking, and function of target proteins. This enzymatic reaction is mediated by protein S-acyl transferases, PATs); Arabidopsis thaliana [Batistic 2012]
- physiological function (protein palmitoylation refers to the posttranslational addition of a 16 carbon fatty acid to the side chain of cysteine, forming a thioester linkage. This acyl modification is readily reversible, providing a potential regulatory mechanism to mediate protein-membrane interactions and subcellular trafficking of proteins. Membrane localization of Yck2 is dependent on Akr1. S-Palmitoylation of up to three N-terminal cysteines og Vac8 is proposed to influence its function through localization of the protein to specific vacuolar membrane microdomains. Enzyme Swf1 is a PAT for transmembraneproteins palmitoylated at juxtamembranous cysteine residues. If Tlg1 is not palmitoylated by Swf1, it becomes asubstrate for the ubiquitin ligase, Tul1, palmitoylation appears to act as a stability factor, protecting Tlg1 from the cellular quality control machinery); Saccharomyces cerevisiae [Mitchell 2006]
- physiological function (protein palmitoylation refers to the posttranslational addition of a 16 carbon fatty acid to the side chain of cysteine, forming a thioester linkage. This acyl modification is readily reversible, providing a potential regulatory mechanism to mediate protein-membrane interactions and subcellular trafficking of proteins. Palmitoylation plays a vital role in the nervous system, where substrates are abundant); Drosophila melanogaster, Homo sapiens [Mitchell 2006]
- physiological function (protein palmitoylation refers to the posttranslational addition of a 16 carbon fatty acid to the side chain of cysteine, forming a thioester linkage. This acyl modification is readily reversible, providing a potential regulatory mechanism to mediate protein-membrane interactions and subcellular trafficking of proteins. Palmitoylation plays a vital role in the nervous system, where substrates are abundant. DHHC15 is a regulator of PSD-95 palmitoylation in vivo); Homo sapiens [Mitchell 2006]
- physiological function (protein palmitoylation refers to the posttranslational addition of a 16 carbon fatty acid to the side chain of cysteine, forming a thioester linkage. This acyl modification is readily reversible, providing a potential regulatory mechanism to mediate protein-membrane interactions and subcellular trafficking of proteins. Palmitoylation plays a vital role in the nervous system, where substrates are abundant. HIP14 complements the temperature-sensitive growth phenotype and rescues the defect in receptor endocytosis that results from deleting yeast AKR1. role for HIP14 as a regulator of neuronal protein trafficking mediated by its PAT activity. HIP14's oncogenic properties are mediated through Ras proteins); Homo sapiens [Mitchell 2006]
- physiological function (protein palmitoylation, contributed primarily by the Golgi-localized isoform TIP1 and secondarily by protein S-acyl transferases from other endomembrane compartments, plays a key role in the polar growth of root hairs. Treatment with specific inhibitor 2-bromopalmitate compromises root hair elongation and polarity and impairs the dynamic polymerization of actin microfilaments, the asymmetric plasma membrane localization of phosphatidylinositol (4,5)-bisphosphate, the dynamic distribution of RabA4b-positive post-Golgi secretion, and endocytic trafficking in root hairs); Arabidopsis thaliana [Zhang 2015]
- physiological function (regulatory role of DHHC-21 in governing eNOS localization and function. eNOS fatty acylation is required for an efficient interaction with DHHC proteins and NO release, overview); Homo sapiens [Fernandez-Hernando 2006]
- physiological function (reversible modification by palmitate is a feature of many signaling proteins that are associated with the cytoplasmic leaflet of the plasma membrane); Bos taurus, Chlorocebus aethiops [Dunphy 2000]
- physiological function (reversible protein palmitoylation plays a role in protein-membrane interactions, protein trafficking, and enzyme activity. Mechanisms that underlie addition and removal of palmitate from proteins, detailed overview. Palmitoylation increases the hydrophobicity of proteins or protein domains and contributes to their membrane association); Drosophila melanogaster, Homo sapiens, Rattus norvegicus, Saccharomyces cerevisiae [Linder 2003]
- physiological function (the enzyme has a role for regulated cycles of acylation and deacylation accompanying activation of G-protein signal transduction pathways); Rattus norvegicus, Bos taurus [Dunphy 1996]
- physiological function (the enzyme mediates root hair elongation by positively regulating the membrane association of ROP2 and actin microfilament organization. It controls nucleus position during root hair tip growth); Arabidopsis thaliana [Wan 2017]
- physiological function (vacuole fusion requires Sec18p-dependent acylation of the armadillo-repeat protein Vac8p); Saccharomyces cerevisiae [Veit 2003]

Expression:
- expression of isoofrm PAT14 is not developmentally regulated; Arabidopsis thaliana [Zhao 2016]
- isoform Pat14 is expressed ubiquitously throughout growth and development; Arabidopsis thaliana [Li 2016]

Localisation:
- Arabidopsis PAT proteins display a complex targeting pattern and are detected at the endoplasmic reticulum, Golgi, endosomal compartments, and the vacuolar membrane, but most proteins are targeted to the plasma membrane; Arabidopsis thaliana [Batistic 2012]
- low or undetectable levels in Golgi, endoplasmic reticulum, and mitochondria of rat liver, subcellular localization study, overview; Rattus norvegicus [Dunphy 1996]
- no activity in cytosol, subcellular localization study, overview; Bos taurus [Dunphy 1996]
- the DHHC protein is not associated with early endosomes; Homo sapiens [Zeidman 2011]
- the isozymes colocalize with eNOS in the Golgi and plasma membrane and interact with eNOS in endothelial cells; Homo sapiens [Fernandez-Hernando 2006]
- cytoplasmic vesicle (HIP14 resides on the Golgi and can be observed on cytoplasmic vesicles); Homo sapiens [Mitchell 2006]
- cytosol (enzyme class II); Drosophila melanogaster, Homo sapiens, Rattus norvegicus, Saccharomyces cerevisiae [Linder 2003]
- endoplasmic reticulum; Drosophila melanogaster, Homo sapiens, Rattus norvegicus, Saccharomyces cerevisiae, Bos taurus, Chlorocebus aethiops, Arabidopsis thaliana [Linder 2003, Dunphy 2000, Batistic 2012]
- endoplasmic reticulum (DHHC2 is present in at least some areas of the endoplasmic reticulum and Golgi); Homo sapiens [Zeidman 2011]
- endoplasmic reticulum membrane (ERF2 encodes a protein with four predicted membrane-spanning domains); Saccharomyces cerevisiae [Mitchell 2006]
- endosome; Arabidopsis thaliana [Batistic 2012]
- Golgi apparatus; Arabidopsis thaliana [Zhang 2015]
- Golgi apparatus (Golgi stack, trans-Golgi network/early endosome); Arabidopsis thaliana [Qi 2013]
- Golgi apparatus (Golgi, the trans-Golg network/early endosome); Arabidopsis thaliana [Zhao 2016]
- Golgi apparatus (predominately localised in the Golgi apparatus); Arabidopsis thaliana [Li 2019a]
- Golgi membrane; Drosophila melanogaster, Homo sapiens, Rattus norvegicus, Saccharomyces cerevisiae, Bos taurus, Chlorocebus aethiops, Arabidopsis thaliana [Linder 2003, Dunphy 2000, Batistic 2012]
- Golgi membrane (DHHC2 is present in at least some areas of the endoplasmic reticulum and Golgi); Homo sapiens [Zeidman 2011]
- Golgi membrane (HIP14 resides on the Golgi and can be observed on cytoplasmic vesicles); Homo sapiens [Mitchell 2006]
- Golgi membrane (isozymes DHHC-2, -3, -7, -8, and -21); Homo sapiens [Fernandez-Hernando 2006]
- lysosome (enzyme class I); Drosophila melanogaster, Homo sapiens, Rattus norvegicus, Saccharomyces cerevisiae [Linder 2003]
- membrane; Bos taurus, Chlorocebus aethiops [Dunphy 2000, Dunphy 1996]
- membrane (PAT activity is highly enriched in low density membranes dependent upon cholesterol); Bos taurus [Dunphy 2001]
- membrane (PATs are transmembrane proteins); Arabidopsis thaliana [Batistic 2012]
- membrane (associated); Homo sapiens [Zeidman 2011]
- membrane (localized to synaptic membranes); Mus musculus [Li 2010]
- plasma membrane; Drosophila melanogaster, Homo sapiens, Rattus norvegicus, Saccharomyces cerevisiae, Bos taurus, Chlorocebus aethiops, Arabidopsis thaliana [Linder 2003, Dunphy 2000, Batistic 2012]
- plasma membrane (ERF2 encodes a protein with four predicted membrane-spanning domains); Saccharomyces cerevisiae [Mitchell 2006]
- plasma membrane (high enzyme level); Rattus norvegicus [Dunphy 1996]
- plasma membrane (isozymes DHHC-2, -3, -7, -8, and -21); Homo sapiens [Fernandez-Hernando 2006]
- tonoplast; Arabidopsis thaliana [Zhou 2013, Zhang 2015, Qi 2013]
- vacuolar membrane; Arabidopsis thaliana [Batistic 2012]
- vacuolar membrane (Sec18p is a vacuolar PAT); Saccharomyces cerevisiae [Veit 2003]

Source tissue:
- HIP14 is ubiquitously expressed; Homo sapiens [Mitchell 2006]
- activity pattern of 24 PATs in the different tissues, overview; Arabidopsis thaliana [Batistic 2012]
- the Ras PAT activity of DHHC9/GCP16 appears to be restricted to a subset of tissues; Homo sapiens [Mitchell 2006]
- brain; Bos taurus [Dunphy 2000, Dunphy 1996, Dunphy 2001]
- brain (DHHC9); Homo sapiens [Mitchell 2006]
- BT-474 cell; Homo sapiens [Sharma 2017]
- BT-549 cell; Homo sapiens [Sharma 2017]
- colon (DHHC9); Homo sapiens [Mitchell 2006]
- CV-1 cell; Chlorocebus aethiops [Dunphy 2000]
- endothelial cell (expression of 5 PAT isozymes); Homo sapiens [Fernandez-Hernando 2006]
- flower; Arabidopsis thaliana [Hemsley 2005]
- flower (developed); Arabidopsis thaliana [Batistic 2012]
- heart (DHHC9); Homo sapiens [Mitchell 2006]
- heart (isoform DHHC5 is among the most abundantly expressed DHHCs in the heart and localizes to caveolin-enriched cell surface microdomains. DHHC5 coimmunoprecipitates with cardiac protein phospholemman in ventricular myocytes and transiently transfected cells); Rattus norvegicus [Howie 2014]
- HEK-293 cell; Homo sapiens [Sharma 2017]
- hippocampus (expression in the hippocampal subfield CA3 and the dentate gyrus); Mus musculus [Li 2010]
- inflorescence; Arabidopsis thaliana [Hemsley 2005]
- JURKAT cell; Homo sapiens [Zeidman 2011]
- kidney (DHHC9); Homo sapiens [Mitchell 2006]
- leaf; Arabidopsis thaliana [Hemsley 2005]
- leaf (rosette, young, developed and bolted); Arabidopsis thaliana [Batistic 2012]
- leaf vein (expression of PAT15 is especially high in the leaf veins of 1- and 2-week-old seedlings); Arabidopsis thaliana [Li 2019a]
- liver; Rattus norvegicus [Dunphy 1996]
- liver (DHHC9); Homo sapiens [Mitchell 2006]
- lung (DHHC9); Homo sapiens [Mitchell 2006]
- MCF-7 cell; Homo sapiens [Sharma 2017]
- MDA-MB-231 cell; Homo sapiens [Sharma 2017]
- placenta (DHHC9); Homo sapiens [Mitchell 2006]
- placenta (membrane); Bos taurus [Veit 1998]
- pollen; Arabidopsis thaliana [Batistic 2012]
- root; Arabidopsis thaliana [Hemsley 2005]
- root hair; Arabidopsis thaliana [Zhang 2015]
- seedling; Arabidopsis thaliana [Batistic 2012]
- seedling (expression of PAT15 is especially high in the leaf veins of 1- and 2-week-old seedlings); Arabidopsis thaliana [Li 2019a]
- skeletal muscle (DHHC9); Homo sapiens [Mitchell 2006]
- small intestine (DHHC9); Homo sapiens [Mitchell 2006]
- stamen; Arabidopsis thaliana [Batistic 2012]
- stem; Arabidopsis thaliana [Hemsley 2005]
- ZR-75 cell; Homo sapiens [Sharma 2017]

Post-translational modification:
- isoform DHHC3 is palmitoylated at the cysteine residue in the DHHC motif; Mus musculus [Gottlieb 2015]
- palmitoylation (enzyme undergoes autoacylation); Saccharomyces cerevisiae [Gonzalez Montoro 2015]

Variants:
- DHHC2 targeting with siRNA leads to Lck partial delocalization from the membranes and moving to the cytosol; Homo sapiens [Zeidman 2011]
- DHHC4 targeting with siRNA leads to Lck partial delocalization from the membranes and moving to the cytosol; Homo sapiens [Zeidman 2011]
- complementation of the Vac8 protein localization to the vacuolar membrane in mutant yeast cells by Arabidopsis PATs; Arabidopsis thaliana [Batistic 2012]
- generation of tip1-1, tip1-2, and tip1-3 mutants, overview. Several stable transformants carrying Pro35S:TIP1 have significantly longer root hairs than does the wild-type, phenotype, overview; Arabidopsis thaliana [Hemsley 2005]
- substitution of the conserved cysteine in the DHHC motif to DHHA or DHHR still allows for acylation of substrate Chs3. Mutant protein is not acylated; Saccharomyces cerevisiae [Gonzalez Montoro 2015]
- C129S mutation of highly conserved cysteine residue of the cysteine-rich domain, results in activity deficits and a structural perturbation. About 10% of wild-type activity; Mus musculus [Gottlieb 2015]
- C132S mutation of highly conserved cysteine residue of the cysteine-rich domain, results in activity deficits and a structural perturbation. Less than 5% of wild-type activity; Mus musculus [Gottlieb 2015]
- C133S mutation of unconserved cysteine residue of the cysteine-rich domain. About 90% of wild-type activity; Mus musculus [Gottlieb 2015]
- C146S mutation of highly conserved cysteine residue of the cysteine-rich domain, results in activity deficits and a structural perturbation. About 15% of wild-type activity. Mutation reduces the palmitoylation level of DHHC3; Mus musculus [Gottlieb 2015]
- C157 mutation reduces the palmitoylation level of DHHC3; Mus musculus [Gottlieb 2015]
- C157S (mutation in DHHC motif, mutant is not able to complement a yeast akr1 mutant strain); Arabidopsis thaliana [Li 2016]
- C157S (site-directed mutagenesis, inactive mutant); Mus musculus [Jennings 2012]
- C159S (the DHHC15 mutant shows reduced activity compared to the wild-type); Homo sapiens [Mitchell 2006]
- C164R (substitution of the conserved cysteine in the DHHC motif. Overexpression of this mutant allows to partially complement an isoform Swf1 gene deletion and to acylate the Swf1 substrates Tlg1, Syn8, and Snc1. Mutant protein is not acylated); Saccharomyces cerevisiae [Gonzalez Montoro 2015]
- C192A (mutation in the DHHC motif, loss of autoacylation capacity and the ability to complement a yeast akr1 mutant); Arabidopsis thaliana [Qi 2013]
- H162Q (substitution in the DHHC motif, mutant is partially active); Saccharomyces cerevisiae [Gonzalez Montoro 2015]
- H162Q/C164R (substitutions in the DHHC motif, mutant is inactive); Saccharomyces cerevisiae [Gonzalez Montoro 2015]

References:
[Li 2010] Li, Y.; Hu, J.; Hoefer, K.; Wong, A.M.; Cooper, J.D.; Birnbaum, S.G.; Hammer, R.E.; Hofmann, S.L. DHHC5 interacts with PDZ domain 3 of post-synaptic density-95 (PSD-95) protein and plays a role in learning and memory (2010), J. Biol. Chem., 285, 13022-13031.
[Linder 2003] Linder, M. E.; Deschenes, R. J. New insights into the mechanisms of protein palmitoylation (2003), Biochemistry, 42, 4311-4320.
[Veit 1998] Veit, M.; Sachs, K.; Heckelmann, M.; Maretzki, D.; Hofmann, K. P.; Schmidt, M. F. G. Palmitoylation of rhodopsin with S-protein acyltransferase: enzyme catalyzed reaction versus autocatalytic acylation (1998), Biochim. Biophys. Acta, 1394, 90-98.
[Dunphy 2000] Dunphy, J.T.; Schroeder, H.; Leventis, R.; Greentree, W.K; Knudsen, J.K.; Silvius, J.R.; Linder, M.E. Differential effects of acyl-CoA binding protein on enzymatic and non-enzymatic thioacylation of protein and peptide substrates (2000), Biochim. Biophys. Acta, 1485, 185-198.
[Veit 2003] Veit, M.; Dietrich, L.E.P.; Ungermann, C. Biochemical characterization of the vacuolar palmitoyl acyltransferase (2003), FEBS Lett., 540, 101-105.
[Dunphy 1996] Dunphy, J. T.; Greentree, W. K.; Manahan, C. L.; Linder, M. E. G-protein palmitoyltransferase activity is enriched in plasma membranes (1996), J. Biol. Chem., 271, 7154-7159.
[Dunphy 2001] Dunphy, J. T.; Greentree, W. K.; Linder, M. E. Enrichment of G-protein palmitoyltransferase activity in low density membranes (2001), J. Biol. Chem., 276, 43300-43304.
[Jennings 2012] Jennings, B. C.; Linder, M. E. DHHC protein S-acyltransferases use similar ping-pong kinetic mechanisms but display different acyl-CoA specificities (2012), J. Biol. Chem., 287, 7236-7245.
[Fernandez-Hernando 2006] Fernandez-Hernando, C.; Fukata, M.; Bernatchez, P. N.; Fukata, Y.; Lin, M. I.; Bredt, D. S.; Sessa, W. C. Identification of Golgi-localized acyl transferases that palmitoylate and regulate endothelial nitric oxide synthase (2006), J. Cell. Biol., 174, 369-377.
[Mitchell 2006] Mitchell, D. A.; Vasudevan, A.; Linder, M. E.; Deschenes, R. J. Protein palmitoylation by a family of DHHC protein S-acyltransferases (2006), J. Lipid Res., 47, 1118-1127.
[Zeidman 2011] Zeidman, R.; Buckland, G.; Cebecauer, M.; Eissmann, P.; Davis, D.M.; Magee, A.I. DHHC2 is a protein S-acyltransferase for Lck (2011), Mol. Membr. Biol., 28, 473-486.
[Hemsley 2005] Hemsley, P. A.; Kemp, A. C.; Grierson, C. S. The TIP GROWTH DEFECTIVE1 S-acyl transferase regulates plant cell growth in Arabidopsis (2005), Plant Cell, 17, 2554-2563.
[Batistic 2012] Batistic, O. Genomics and localization of the Arabidopsis DHHC-CRD S-acyltransferase protein family (2012), Plant Physiol., 160, 1597-1612.
[Zhou 2013] Zhou, L.Z.; Li, S.; Feng, Q.N.; Zhang, Y.L.; Zhao, X.; Zeng, Y.L.; Wang, H.; Jiang, L.; Zhang, Y. Protein S-acyl transferase10 is critical for development and salt tolerance in Arabidopsis (2013), Plant Cell, 25, 1093-1107.
[Zhang 2015] Zhang, Y.L.; Li, E.; Feng, Q.N.; Zhao, X.Y.; Ge, F.R.; Zhang, Y.; Li, S. Protein palmitoylation is critical for the polar growth of root hairs in Arabidopsis (2015), BMC Plant Biol., 15, 50.
[Gonzalez Montoro 2015] Gonzalez Montoro, A.; Chumpen Ramirez, S.; Valdez Taubas, J. The canonical DHHC motif is not absolutely required for the activity of the yeast S-acyltransferases Swf1 and Pfa4 (2015), J. Biol. Chem., 290, 22448-22459.
[Gottlieb 2015] Gottlieb, C.D.; Zhang, S.; Linder, M.E. The cysteine-rich domain of the DHHC3 palmitoyltransferase is palmitoylated and contains tightly bound zinc (2015), J. Biol. Chem., 290, 29259-29269.
[Qi 2013] Qi, B.; Doughty, J.; Hooley, R. A Golgi and tonoplast localized S-acyl transferase is involved in cell expansion, cell division, vascular patterning and fertility in Arabidopsis (2013), New Phytol., 200, 444-456.
[Li 2016] Li, Y.; Scott, R.; Doughty, J.; Grant, M.; Qi, B. Protein S-acyltransferase 14: a specific role for palmitoylation in leaf senescence in Arabidopsis (2016), Plant Physiol., 170, 415-428.
[Howie 2014] Howie, J.; Reilly, L.; Fraser, N.J.; Vlachaki Walker, J.M.; Wypijewski, K.J.; Ashford, M.L.; Calaghan, S.C.; McClafferty, H.; Tian, L.; Shipston, M.J.; Boguslavskyi, A.; Shattock, M.J.; Fuller, W. Substrate recognition by the cell surface palmitoyl transferase DHHC5 (2014), Proc. Natl. Acad. Sci. USA, 111, 17534-17539.
[Zhao 2016] Zhao, X.Y.; Wang, J.G.; Song, S.J.; Wang, Q.; Kang, H.; Zhang, Y.; Li, S. Precocious leaf senescence by functional loss of PROTEIN S-ACYL TRANSFERASE14 involves the NPR1-dependent salicylic acid signaling (2016), Sci. Rep., 6, 20309.
[Sharma 2017] Sharma, C.; Wang, H.X.; Li, Q.; Knoblich, K.; Reisenbichler, E.S.; Richardson, A.L.; Hemler, M.E. Protein acyltransferase DHHC3 regulates breast tumor growth, oxidative stress, and senescence (2017), Cancer Res., 77, 6880-6890 .
[Ko 2019] Ko, P.J.; Woodrow, C.; Dubreuil, M.M.; Martin, B.R.; Skouta, R.; Bassik, M.C.; Dixon, S.J. A ZDHHC5-GOLGA7 protein acyltransferase complex promotes nonapoptotic cell death (2019), Cell Chem. Biol., 26, 1716-1724 .
[Li 2019a] Li, Y.; Xu, J.; Li, G.; Wan, S.; Batistic, O.; Sun, M.; Zhang, Y.; Scott, R.; Qi, B. Protein S-acyl transferase 15 is involved in seed triacylglycerol catabolism during early seedling growth in Arabidopsis (2019), J. Exp. Bot., 70, 5205-5216 .
[Quiroga 2019] Quiroga, R.; Valdez Taubas, J. Bioinformatic identification of functionally and structurally relevant residues and motifs in protein S-acyltransferases (2019), Methods Mol. Biol., 2009, 191-199 .
[Li 2019b] Li, Y.; Li, H.J.; Morgan, C.; Bomblies, K.; Yang, W.; Qi, B. Both male and female gametogenesis require a fully functional protein S-acyl transferase 21 in Arabidopsis thaliana (2019), Plant J., 100, 754-767 .
[Wan 2017] Wan, Z.Y.; Zhang, Y.; Li, S. Protein S-acyl transferase 4 controls nucleus position during root hair tip growth (2017), Plant Signal. Behav., 12, e1311438 .